Selenocysteinyl-tRNA(Sec) biosynthesis in Latilactobacillus sakei subsp. sakei (strain 23K) (Lactobacillus sakei subsp. sakei)

Class: Aminoacyl-tRNA biosynthesis

Sub-pathway: L-seryl-tRNA(Sec) from L-serine and tRNA(Sec)
Step 1 of 1: Serine--tRNA ligase, gene serS (LCA_1803), UniProt Q38UM4, EC 6.1.1.11
  tRNA(Ser) + L-serine + ATP = L-seryl-tRNA(Ser) + AMP + diphosphate + H(+) [RHEA:12292]
  tRNA(Sec) + L-serine + ATP = L-seryl-tRNA(Sec) + AMP + diphosphate + H(+) [RHEA:42580]
  Location: Cytoplasm
  Evidence for the pathway: by sequence model
